A tailoring enzyme of natural product biosynthesis.

Cofactors: a-Ketoglutaric acid, Fe
γ-halogenation of a carrierbound-S-alloisoleucine (CMA-S-CmaD) as intermediate product for cyclopropyl amino acid biosynthesis through CmaC

Reaction 1: halogenation. Chlorination of CMA-S-CmaD
  *SC(=O)C(N)C(C)CC => *SC(=O)C(N)C(CC)CCl (Single chlorination of CMA thioester) [intermediate]
  reaction SMARTS: *-[#16]-[#6](-[#6](-[#6](-[#6]-[#6])-[#6])-[#7])=[#8]>>[*,H]-[#16]-[#6](-[#6](-[#6](-[#6]-[Cl])-[#6]-[#6])-[#7])=[#8]
  evidence: Heterologous expression, In vitro assay; doi:10.1038/nature03797

References: doi:10.1038/nature03797

The enzyme is CmaB, Non-heme halogenase (MITE MITE0000404; uniprot Q87W55, genpept AAO58149.1).